Organism: Homo sapiens
Source: CollecTRI2
Regulator class: other regulator or complex
Content: signed links from curated resources and from text mining of abstracts (ExTRI2); counts in brackets are statements of an increase or a decrease

Activated targets (3):
- CRIPTO (cripto, EGF-CFC family member): SIGNOR (2 up, 0 down); PMID 20383200
- LIF (LIF interleukin 6 family cytokine): SIGNOR (2 up, 0 down); PMID 20383200
- MMP2 (matrix metallopeptidase 2): SIGNOR (2 up, 0 down); PMID 20383200

Regulator: NODAL (nodal growth differentiation factor)
